ZGPAT (zinc finger CCCH-type and G-patch domain containing)
Homo sapiens, CollecTRI2

Regulator class: DNA-binding transcription factor
Content: signed links from curated resources and from text mining of abstracts (ExTRI2); counts in brackets are statements of an increase or a decrease

Activated targets (2):
- IL2 (interleukin 2): ExTRI2 (2 up, 0 down); PMID 7673240, 12560487
- TNF (tumor necrosis factor): ExTRI2; PMID 12560487

Repressed targets (1):
- EGFR (epidermal growth factor receptor): ExTRI2, GEREDB, NTNU Curated (0 up, 8 down); PMID 20233718, 22387311, 19644445

Targets with no sign in the literature, given a positive sign by the database's default rules (1):
- SLC30A1 (solute carrier family 30 member 1): ExTRI2; PMID 37666633
